DUMP biosynthesis in Buchnera aphidicola subsp. Acyrthosiphon pisum (strain 5A)

Class: Pyrimidine metabolism

Sub-pathway: dUMP from dCTP (dUTP route)
Step 2 of 2: Deoxyuridine 5'-triphosphate nucleotidohydrolase, gene dut (BUAP5A_553), UniProt B8D8C4, EC 3.6.1.23
  dUTP + H2O = dUMP + diphosphate + H(+) [RHEA:10248]
  Cofactors: Mg(2+)
  Function: This enzyme is involved in nucleotide metabolism: it produces dUMP, the immediate precursor of thymidine nucleotides and it decreases the intracellular concentration of dUTP so that uracil cannot be incorporated into DNA.
  Evidence for the pathway: by sequence model
